MIBiG BGC0000463: xantholysin A, xantholysin B, xantholysin C

Organism: Pseudomonas putida (NCBI taxon 303)
Biosynthetic class: NRPS, Type I (release by macrolactonization)
Locus: KC297506.1, positions 4624-47830. Evidence linking the locus to the compound: Knock-out studies
Annotation: completeness complete, quality questionable, entry retired (Entry is spread over multiple contigs).

Compounds
xantholysin A: C84H146N18O23, 1775.0808 Da; SMILES CCCCCCCC(O)CC(NC(CC(C)C)C(NC(CCC(O)=O)C(NC(CCC(N)=O)C(NC(C(C)C)C(NC(CC(C)C)C(NC(CCC(N)=O)C(NC(CO1)C(NC(C(C)C)C(NC(CC(C)C)C(NC(CCC(N)=O)C(NC(CC(C)C)C(NC(CC(C)C)C(NC(CCC(N)=O)C(NC(C(CC)C)C1=O)=O)=O)=O)=O)=O)=O)=O)=O)=O)=O)=O)=O)=O)=O; bioactivity: antibacterial, antifungal
xantholysin B: C83H144N18O23, 1761.0652 Da; SMILES CCCCCCCC(O)CC(NC(CC(C)C)C(NC(CCC(O)=O)C(NC(CCC(N)=O)C(NC(C(C)C)C(NC(CC(C)C)C(NC(CCC(N)=O)C(NC(CO1)C(NC(C(C)C)C(NC(CC(C)C)C(NC(CCC(N)=O)C(NC(CC(C)C)C(NC(CC(C)C)C(NC(CCC(N)=O)C(NC(C(C)C)C1=O)=O)=O)=O)=O)=O)=O)=O)=O)=O)=O)=O)=O)=O)=O; bioactivity: antibacterial, antifungal
xantholysin C: C86H148N18O23, 1801.0965 Da; SMILES OC(CC(NC(CC(C)C)C(NC(CCC(O)=O)C(NC(CCC(N)=O)C(NC(C(C)C)C(NC(CC(C)C)C(NC(CCC(N)=O)C(NC(CO1)C(NC(C(C)C)C(NC(CC(C)C)C(NC(CCC(N)=O)C(NC(CC(C)C)C(NC(CC(C)C)C(NC(CCC(N)=O)C(NC(C(CC)C)C1=O)=O)=O)=O)=O)=O)=O)=O)=O)=O)=O)=O)=O)=O)=O)C/C=C\CCCCCC; bioactivity: antibacterial, antifungal

Xantholysin A as main product. Additional minor products of which two congeners identified as xantholysin B and xantholysin C.

Genes, in cluster order
xtlB (AGM14933.1; 8486 aa, + strand): xantholysin synthetase B. role: precursor biosynthesis (shown by knock-out); domain order Condensation_Dual - AMP-binding - PCP - Condensation_Dual - AMP-binding - PCP - Condensation_Dual - AMP-binding - PCP - Condensation_Dual - AMP-binding - PCP - Condensation_Dual - AMP-binding - PCP - Condensation_Dual - AMP-binding - PCP - Condensation_Dual - AMP-binding - PCP - Condensation_Dual - AMP-binding - PCP
xtlC (AGM14934.1; 4840 aa, + strand): xantholysin synthetase C. role: precursor biosynthesis (shown by knock-out); domain order Condensation_Dual - AMP-binding - PCP - Condensation_LCL - AMP-binding - PCP - Condensation_LCL - AMP-binding - PCP - Condensation_Dual - AMP-binding - PCP - Thioesterase - Thioesterase
xtlD (AGM14935.1; 384 aa, + strand): MacA-like protein. role: transport
xtlE (AGM14936.1; 667 aa, + strand): MacB-like ABC transporter protein. role: transport

Assembly line
Module 1 on AGM14925.1 (NRPS type1): condensation (Starter) - adenylation selecting leucine [Structure-based inference]
Module 2 on AGM14925.1 (NRPS type1): condensation (Dual) - adenylation selecting glutamic acid [Structure-based inference]
Module 3 on xtlB (NRPS type1): condensation (Dual) - adenylation selecting glutamine [Structure-based inference]
Module 4 on xtlB (NRPS type1): condensation (Dual) - adenylation selecting valine [Structure-based inference]
Module 5 on xtlB (NRPS type1): condensation (Dual) - adenylation selecting leucine [Structure-based inference]
Module 6 on xtlB (NRPS type1): condensation (Dual) - adenylation selecting glutamine [Structure-based inference]
Module 7 on xtlB (NRPS type1): condensation (Dual) - adenylation selecting serine [Structure-based inference]
Module 8 on xtlB (NRPS type1): condensation (Dual) - adenylation selecting valine [Structure-based inference]
Module 9 on xtlB (NRPS type1): condensation (Dual) - adenylation selecting leucine [Structure-based inference]
Module 10 on xtlB (NRPS type1): condensation (Dual) - adenylation selecting glutamine [Structure-based inference]
Module 11 on xtlC (NRPS type1): condensation (Dual) - adenylation selecting leucine [Structure-based inference]
Module 12 on xtlC (NRPS type1): condensation (LCL) - adenylation selecting leucine [Structure-based inference]
Module 13 on xtlC (NRPS type1): condensation (LCL) - adenylation selecting glutamine [Structure-based inference]
Module 14 on xtlC (NRPS type1): condensation (Dual) - adenylation selecting Isoleucine; Valine [Structure-based inference]

References: PMID 23690965